Metabolic reprogramming and bioenergetic abnormalities in pulmonary hypertension (PH)
Advances in the pathogenesis and clinical management of pulmonary hypertension. Yi Yan, et al. Med Rev (2021). 2026 Mar 20;6(2). PMC13134700, F2

Metabolic reprogramming and bioenergetic abnormalities in pulmonary hypertension (PH). The metabolic landscape of PH is defined by coordinated bioenergetic dysregulation across six interconnected domains: (1) glucose metabolism with a warburg-like glycolytic shift. (2) Lipid and amino acid remodeling, including impaired fatty acid oxidation, altered eicosanoid balance, and glutamine and serine reprogramming. (3) Mitochondrial dysfunction characterized by abnormal fission–fusion dynamics, defective mitophagy, and impaired biogenesis. (4) Oxidative stress driven by ROS overload, eNOS uncoupling, and redox-sensitive signaling disruption. (5) Regulated cell death pathways such as pyroptosis, ferroptosis, and senescence. (6) Bioactive mediators including divergent prostaglandin signaling and the estrogen paradox
